Reaction: Myosin heavy chain + Caldesmon-caltropin(Ca2+) complex <-> Caldesmon-caltropin(Ca2+)-HMM complex (SABIO-RK)

Gallus gallus: enzyme, CALD1 (P12957), MYH11 (P10587). Source: Calcium-dependent regulation of the caldesmon-heavy meromyosin interaction by caltropin (PMID 8218186).
  - Myosin heavy chain + Caldesmon-caltropin(Ca2+) complex => Caldesmon-caltropin(Ca2+)-HMM complex; tissue gizzard smooth muscle